iRC1080: Drug metabolism - cytochrome P450
Organism: Chlamydomonas reinhardtii
11 reactions and 6 genes.

- Citalopram + O2 -> Demethylcitalopram + Formate + H+ in the cytosol. Citalopram demethylase, encoded by CRv4_Au5_s7_g14253_t1 or CRv4_Au5_s7_g14520_t1 or CRv4_Au5_s7_g14521_t1. MetaNetX MNXR96725.
- Demethylcitalopram + O2 -> Didemethylcitalopram + Formate + H+ in the cytosol. Demethylcitalopram demethylase, encoded by CRv4_Au5_s7_g14253_t1 or CRv4_Au5_s7_g14520_t1 or CRv4_Au5_s7_g14521_t1. MetaNetX MNXR97516.
- Didemethylcitalopram + H2O + O2 -> Citalopram aldehyde + Hydrogen peroxide + Ammonium in the cytosol. Didemethylcitalopram:oxygen oxidoreductase (deaminating) (EC 1.4.3.4), encoded by CRv4_Au5_s9_g15260_t1. KEGG R08348; MetaNetX MNXR97217.
- Citalopram aldehyde + H2O + O2 -> Citalopram propionic acid + Hydrogen peroxide + H+ in the cytosol. Citalopram aldehyde:oxygen oxidoreductase (EC 1.2.3.1), encoded by CRv4_Au5_s18_g7940_t1. KEGG R08349; MetaNetX MNXR96724.
- Demethylcitalopram + H2O + O2 -> Citalopram aldehyde + Hydrogen peroxide + Methylamine in the cytosol. Demethylcitalopram:oxygen oxidoreductase (deaminating) (EC 1.4.3.4), encoded by CRv4_Au5_s9_g15260_t1. KEGG R08347; MetaNetX MNXR111898.
- Citalopram + NADH + O2 -> Citalopram N-oxide + H2O + NAD+ in the cytosol. Citalopram monooxygenase, encoded by CRv4_Au5_s7_g14253_t1 or CRv4_Au5_s7_g14520_t1 or CRv4_Au5_s7_g14521_t1. MetaNetX MNXR96726.
- Citalopram + H2O + O2 -> Citalopram aldehyde + Dimethylamine + Hydrogen peroxide in the cytosol. Citalopram:oxygen oxidoreductase (deaminating), encoded by CRv4_Au5_s9_g15260_t1. MetaNetX MNXR96727.
- H2O + Lidocaine -> 2,6-Dimethylaniline + N,N-Diethylglycine + H+ in the extracellular space. Lidocaine amidohydrolase (EC 3.1.1.1), encoded by CRv4_Au5_s3_g10440_t1. KEGG R08300; MetaNetX MNXR101066.
- Lidocaine + 2 O2 -> 2 Formate + 2 H+ + Monoethylglycinexylidide in the cytosol. Lidocaine demethylase, encoded by CRv4_Au5_s7_g14253_t1 or CRv4_Au5_s7_g14520_t1 or CRv4_Au5_s7_g14521_t1. MetaNetX MNXR101067.
- H+ + Lidocaine + NADPH + O2 -> 3-Hydroxylidocaine + H2O + NADP+ in the cytosol. Lidocaine monooxygenase (EC 1.14.13.-, 1.14.14.1), encoded by CRv4_Au5_s7_g14253_t1 or CRv4_Au5_s7_g14520_t1 or CRv4_Au5_s7_g14521_t1. KEGG R08294; MetaNetX MNXR101068.
- H2O + Monoethylglycinexylidide -> 2,6-Dimethylaniline + N-Ethylglycine + H+ in the extracellular space. Monoethylglycinexylidide amidohydrolase (EC 3.1.1.1), encoded by CRv4_Au5_s3_g10440_t1. KEGG R08295; MetaNetX MNXR101454.

Genes: CRv4_Au5_s18_g7940_t1, CRv4_Au5_s7_g14253_t1, CRv4_Au5_s7_g14520_t1, CRv4_Au5_s7_g14521_t1, CRv4_Au5_s9_g15260_t1, CRv4_Au5_s3_g10440_t1